Type: metabolite

Targets:
- DP1 receptor [PTGDR] (agonist, full agonist; pKi 6.1-6.4; human; PMID 9579725, 10634944)
- DP2 receptor [PTGDR2] (agonist, full agonist; pKi 6.4; human; PMID 12466225)
- DP2 receptor [Ptgdr2] (agonist, full agonist; pKi 6.2; mouse; PMID 12721327)
- EP1 receptor [PTGER1] (agonist, full agonist; pKi 6.2-6.3; human; PMID 10634944, 11999132)
- EP1 receptor [Ptger1] (agonist, full agonist; pKi 6.4; rat; PMID 9537820)
- EP1 receptor [Ptger1] (agonist, full agonist; pKi 5.9; mouse; PMID 9313928)
- EP2 receptor [PTGER2] (agonist, full agonist; pKi 5.2-6.0; human; PMID 10634944, 10462542)
- EP2 receptor [Ptger2] (agonist, full agonist; pKi 5.6; rat; PMID 9537820)
- EP3 receptor [PTGER3] (agonist, full agonist; pKi 7.4; human; EP3-III isoform; PMID 10634944)
- EP3 receptor [Ptger3] (agonist, full agonist; pEC50 8.4; rat; EP3α isoform; PMID 9537820)
- EP3 receptor [Ptger3] (agonist, full agonist; pKi 6.7; rat; EP3α isoform; PMID 9537820)
- EP3 receptor [Ptger3] (agonist, full agonist; pKi 7.1; mouse; PMID 9313928)
- EP4 receptor [PTGER4] (agonist, full agonist; pKi 9.1-9.5; human; PMID 10634944, 10462542, 10952683)
- EP4 receptor [Ptger4] (agonist, full agonist; pKi 6.2; rat; PMID 9537820)
- EP4 receptor [PTGER4] (agonist, full agonist; pEC50 6.0; human; PMID 19584306)
- FP receptor [Ptgfr] (agonist, full agonist; pKi 8.5; mouse; PMID 9313928)
- FP receptor [PTGFR] (agonist, full agonist; pKi 7.9-8.5; human; PMID 16604093, 10634944, 12519077)
- TP receptor [TBXA2R] (agonist, full agonist; pKi 5.1; human; PMID 10634944)

Ligand: PGF2α